Ptger2 (MGI:MGI:97794)
Organism: Mus musculus
Type: Gene Ontology causal activity model

Annotated activities:
- Ptger2 acts causally upstream of or within interleukin-33 production (occurs in lung; occurs in fibroblast) [PMID 32484881]
- Ptger2 acts causally upstream of or within regulation of cell population proliferation (occurs in intestine) [PMID 11533709]
- Ptger2 acts causally upstream of or within response to nematode (occurs in lung) [PMID 32484881]
- Ptger2 acts causally upstream of or within response to lipopolysaccharide [PMID 15834430]